Pathway figure: Schematic summary of the inhibition mechanisms of ZJW on the PI3K/Akt/NFKB signaling pathway
Paper: Zuo Jin Wan reverses P-gp-mediated drug-resistance by inhibiting activation of the PI3K/Akt/NF-κB pathway. Hua Sui, et al. BMC Complement Altern Med. 2014;14:279. PMC4288643, F6

Caption: Schematic summary of the inhibition mechanisms of ZJW on the PI3K/Akt/NF-κB signaling pathway. Activation of PI3K/Akt/NF-κB pathway could reduce MDR phenotype. ZJW suppress phosphorylation of Akt (Ser473) and NF-κB.
